Organisms with evidence: Mycolicibacterium goodii, Gordonia sp. TY-5, Mycolicibacterium smegmatis MC2 155
Source: MetaCyc
The source copy stores no step order; order and directions below are inferred from shared metabolites.

Reactions in order:
1. propane + oxygen + NADH + H+ => propan-2-ol + NAD+ + H2O (EC 1.14.13.227)
   enzyme: propane 2-monooxygenase [Mycolicibacterium goodii], encoded by mimD (E9RFT2) + mimB (E9RFT0) + mimA (E9RFS9) + mimC (E9RFT1)
   enzyme: propane 2-monooxygenase [Gordonia sp. TY-5], encoded by prmC (Q768T3) + prmA (Q768T5) + prmB (Q768T4) + prmD (Q768T2)
2. propan-2-ol + NAD+ <=> acetone + NADH + H+ (EC 1.1.1.M22)
   enzyme: isopropanol dehydrogenase [Gordonia sp. TY-5], encoded by adh3 (Q768S6), adh1 (Q768S9), adh2 (Q768S7); cofactors: Zn2+
   enzyme: propan-2-ol dehydrogenase [Mycobacterium smegmatis], encoded by adh1 (A0QTV3)
3. acetone + oxygen + NADH + H+ => hydroxyacetone + NAD+ + H2O (EC 1.14.13.M31)
   enzyme: acetone 1-monooxygenase [Mycolicibacterium goodii], encoded by mimD (E9RFT2) + mimB (E9RFT0) + mimA (E9RFS9) + mimC (E9RFT1)
4. hydroxyacetone + oxygen + NADPH + H+ => hydroxymethylene acetate + H2O + NADP+
   enzyme: acetol monooxygenase, gene not recorded
5. hydroxymethylene acetate => acetate + formaldehyde + H+ (spontaneous)

Genes (11): mimD, mimB, mimA, mimC, prmC, prmA, prmB, prmD, adh3, adh1, adh2

Pathway name: propane degradation II

Identifier: PWY-7775
Pathway class: Propane Degradation
Expected taxonomic range: Bacteria
